Relations of Homo sapiens RASGRF2-AS1 in Comparative Toxicogenomics Database, through Pathway Commons

RASGRF2-AS1 is affected by propofol [PMID 35238236]; silicon dioxide [PMID 34973136].